L-pipecolic acid (Homo sapiens): relations recorded in Recon X
The pairs below are inferred automatically from reactions and complexes. Any citations are for those, not for the pair itself.

L-pipecolic acid is produced from 1-piperideine-2-carboxylate [PMID 10485319, 10772957].
L-pipecolic acid is used to produce 1-piperideine-6-carboxylate [PMID 10772957]; hydrogen peroxide [PMID 10772957].